Automatic matches of the figure's words to Homo sapiens gene names (unchecked): FAM3A

Caption: Unigenes predicted to be involved in the flavonoid biosynthesis pathway. Red indicates genes with significantly increasing expressions in HAs compared with CK; green indicates genes with significantly decreasing expression; white indicates genes that were not identified in the expression profile analysis; blue indicates genes predicted to be involved in the pathway. HAs seedlings of Panax notoginseng stressed by arsenic (40 mg·L−1 Na2HAsO4·7H2O) for 14 days. CK seedlings for control
Paper: Illumina-based transcriptomic profiling of Panax notoginseng in response to arsenic stress. Yanfang Liu, et al. Bot Stud. 2016 Dec;57:13. PMC5432919, Fig. 5
Pathway figure: Unigenes predicted to be involved in the flavonoid biosynthesis pathway
